A KEGG ortholog group

[Pathways]
* beta-Lactam resistance (map01501)

[Modules]
* Multidrug resistance, efflux pump AdeABC (M00649)

[Functional classification]
* KEGG Orthology (KO) > Brite Hierarchies > Protein families: signaling and cellular processes > Transporters
* KEGG Orthology (KO) > Brite Hierarchies > Protein families: signaling and cellular processes > Antimicrobial resistance genes
* Transporters > Other transporters > Electrochemical potential-driven transporters
* Antimicrobial resistance genes > Gene sets > Multipdrug resistance modules > Multidrug resistance, efflux pump AdeABC

The ortholog described above: multidrug efflux pump
KEGG ortholog K18146
Symbol: adeB

[Cross-references]
* COG: COG0841
* TC: 2.A.6.2.40

[References]
* Wieczorek P et al. Multidrug resistant Acinetobacter baumannii--the role of AdeABC (RND family) efflux pump in resistance to antibiotics. Folia Histochem Cytobiol 46:257-67 (2008) doi:10.2478/v10042-008-0056-x
